# penicillin amidohydrolase
KEGG reaction R04103

## Equation
Penicillin G + H2O <=> 6-Aminopenicillanate + Phenylacetic acid

## Compounds
* H2O (C00001, H2O)
* 6-Aminopenicillanate (C02954, C8H12N2O3S)
* Penicillin G (C05551, C16H18N2O4S)
* Phenylacetic acid (C07086, C8H8O2)

## Substrate-product pairs
* Penicillin G / Phenylacetic acid (RC00090)
* 6-Aminopenicillanate / Penicillin G (RC00166)

## Enzymes
* penicillin amidase (EC 3.5.1.11)
